Global regulation of the E
Global Transcription and Metabolic Flux Analysis of Escherichia coli in Glucose-Limited Fed-Batch Cultivations . K. Lemuth, et al. Appl Environ Microbiol. 2008 Nov;74(22):7002-7015. PMC2583496, F2

Global regulation of the E. coli K-12 W3110 metabolism during carbon-limited growth, derived from a genome-wide transcriptome and metabolic-flux analysis. The regulatory processes that are most relevant for utilization of available intra- and extracellular resources are proposed. mRNA/flux levels: +, increase; −, decrease; =, invariable. Short dashed lines, transcriptional regulation; long dashed lines, signaling processes (regulation of protein activities: arrowhead, positive; blunt end, negative). (I) A cluster of high-affinity transporters is synthesized (mglBA, galP, and lamB), while the activity of medium-affinity transporters is maintained. This is due mainly to their regulation by the Crp-cAMP complex but also to the effect of the transcriptional regulatory proteins MalT, YeeI, and Mlc (Fig. ). The glucose flux entering the cell is directed via transporters that do not use pep for phosphorylation. This preserves the pool of this metabolite (homeostasis) and affects the EIIAGlc∼P-dependent activation of cAMP synthesis through the enzyme adenylate cyclase (CyaA). (II) These transport systems in particular depend on a membrane proton gradient for proper function. The expression of the proton gradient-dependent chemotaxis system is reduced, thereby enabling the transport system to effectively utilize the energy available. (III) The flux through the upper part of glycolysis is favored, whereas the flux through the PPP is minimized, which is most likely due to the reduced synthesis of gnd mRNA. The flux entering the PPP is used for biosynthesis at the expense of the reflux into the glycolysis pathway, which might be regulated by the RpiA/Rpe split ratio. The reaction rates in the lower glycolysis decrease due to decreasing mRNA levels (cra modulon; signaling through fbp), thereby providing a sufficient, though minimal, efflux into the PPP. The carbon flux entering the TCA cycle (influx is enhanced via gltA expression) is split into the GS, the PEP-GS, and the full TCA cycle. The GS and PEP-GS provide a better pep, pyruvate (pyr), and oac precursor supply. It is assumed that the global regulation via the crp and cra modulons is the most relevant in this respect. (IV) Cellular growth is regulated predominantly by the stringent response (alarmone ppGpp, relA/spoT modulon). (V) No extensive induction of the general rpoS-dependent response could be observed (opposing regulation via the crp and relA/spoT modulons). It is expected that slow substrate concentration changes do not trigger a strong starvation response. However, other stress responses were detected. Details are presented in the text.

Possible Homo sapiens genes, matched automatically to the figure's text: RPIA, CRP, HP, RELA
